Left side:
- 2-methyl-trans-aconitate [(2E)-but-2-ene-1,2,3-tricarboxylate]: CHEBI:58915; formula C7H5O6, charge -3; SMILES C/C(C(=O)[O-])=C(/CC(=O)[O-])C(=O)[O-]
Right side:
- 2-methyl-cis-aconitate [(Z)-but-2-ene-1,2,3-tricarboxylate]: CHEBI:57872; formula C7H5O6, charge -3; SMILES C/C(C(=O)[O-])=C(\CC(=O)[O-])C(=O)[O-]
Reaction SMILES (left to right): C/C(C(=O)[O-])=C(/CC(=O)[O-])C(=O)[O-]>>C/C(C(=O)[O-])=C(\CC(=O)[O-])C(=O)[O-]
Status: approved, chemically balanced.

Enzymes curated in Swiss-Prot (2 proteins, 2 organisms):
- Cupriavidus necator (Alcaligenes eutrophus) (Ralstonia eutropha): 2-methyl-aconitate isomerase (Q937N7; experimental; PMID:11495997)
- Shewanella oneidensis (strain ATCC 700550 / JCM 31522 / CIP 106686 / LMG 19005 / NCIMB 14063 / MR-1): prpF, 2-methyl-aconitate isomerase (Q8EJW4; experimental; PMID:17567742)

Literature: PMID:11495997, PMID:14702315, PMID:17567742

These participants make up RHEA:37751: 2-methyl-trans-aconitate = 2-methyl-cis-aconitate
Cross-references: MetaCyc RXN-8977
